pregna-4,17-diene-3,16-dione
Mus musculus, Comparative Toxicogenomics Database, MeSH C023617

Pregna-4,17-diene-3,16-dione results in increased expression of mRNA:
- Gclc, Gclm, Nqo1 (PMID 22851183)
- Cyp3a11 (PMID 15075359)

Pregna-4,17-diene-3,16-dione affects the expression of mRNA:
- Cyp2b10 (PMID 15833898)

Pregna-4,17-diene-3,16-dione results in decreased expression of protein:
- Fabp4 (PMID 17959142)

Pregna-4,17-diene-3,16-dione results in increased expression of protein:
- Lrp2 (PMID 15375181)

Pregna-4,17-diene-3,16-dione results in increased activity of protein:
- Nr1i2 (PMID 15075359)

Interactions in context:
- pregna-4,17-diene-3,16-dione inhibits the reaction [[1-Naphthylisothiocyanate co-treated with gamma-sitosterol] results in increased expression of ABCB11 mRNA] (PMID 39947414)
- pregna-4,17-diene-3,16-dione inhibits the reaction [1-Naphthylisothiocyanate results in increased expression of ABCB11 mRNA] (PMID 29660435)
- pregna-4,17-diene-3,16-dione inhibits the reaction [alisol B 23-acetate inhibits the reaction [Ethinyl Estradiol results in decreased expression of ABCB11 mRNA]] (PMID 26040663)
- pregna-4,17-diene-3,16-dione inhibits the reaction [alisol B 23-acetate promotes the reaction [1-Naphthylisothiocyanate results in increased expression of ABCB11 mRNA]] (PMID 25655198)
- pregna-4,17-diene-3,16-dione inhibits the reaction [alisol B 23-acetate results in increased expression of ABCB11 mRNA] (PMID 25278094)
- pregna-4,17-diene-3,16-dione inhibits the reaction [yangonin promotes the reaction [1-Naphthylisothiocyanate results in increased expression of ABCB11 mRNA]] (PMID 29660435)
- pregna-4,17-diene-3,16-dione promotes the reaction [Ethinyl Estradiol results in decreased expression of ABCB11 mRNA] (PMID 26040663)
- pregna-4,17-diene-3,16-dione promotes the reaction [Oleanolic Acid results in decreased expression of ABCB11 mRNA] (PMID 39030772)
- pregna-4,17-diene-3,16-dione inhibits the reaction [alisol B 23-acetate promotes the reaction [1-Naphthylisothiocyanate results in increased expression of ABCB4 mRNA]] (PMID 25655198)
- pregna-4,17-diene-3,16-dione inhibits the reaction [[1-Naphthylisothiocyanate co-treated with gamma-sitosterol] results in increased expression of ABCC2 mRNA] (PMID 39947414)
- pregna-4,17-diene-3,16-dione inhibits the reaction [alisol B 23-acetate inhibits the reaction [Ethinyl Estradiol results in decreased expression of ABCC2 mRNA]] (PMID 26040663)
- pregna-4,17-diene-3,16-dione inhibits the reaction [alisol B 23-acetate promotes the reaction [1-Naphthylisothiocyanate results in increased expression of ABCC2 mRNA]] (PMID 25655198)
- pregna-4,17-diene-3,16-dione promotes the reaction [Ethinyl Estradiol results in decreased expression of ABCC2 mRNA] (PMID 26040663)
- pregna-4,17-diene-3,16-dione promotes the reaction [Oleanolic Acid results in decreased expression of ABCC2 mRNA] (PMID 39030772)
- pregna-4,17-diene-3,16-dione inhibits the reaction [alisol A 24-acetate inhibits the reaction [[Methionine deficiency co-treated with Choline deficiency] results in increased expression of ACACA protein]] (PMID 27773935)
- pregna-4,17-diene-3,16-dione inhibits the reaction [alisol A 24-acetate inhibits the reaction [[Methionine deficiency co-treated with Choline deficiency] results in decreased expression of ACADS mRNA]] (PMID 27773935)
- pregna-4,17-diene-3,16-dione inhibits the reaction [Palmitic Acid results in increased expression of ACLY mRNA] (PMID 31421115)
- pregna-4,17-diene-3,16-dione inhibits the reaction [alisol B 23-acetate inhibits the reaction [Carbon Tetrachloride results in increased expression of ACTA2 protein]] (PMID 37573684)
- pregna-4,17-diene-3,16-dione inhibits the reaction [alisol B 23-acetate inhibits the reaction [Carbon Tetrachloride results in increased activity of ALPL protein]] (PMID 37573684)
- pregna-4,17-diene-3,16-dione inhibits the reaction [1-Naphthylisothiocyanate results in increased expression of CCNB1 mRNA] (PMID 29660435)
- pregna-4,17-diene-3,16-dione inhibits the reaction [alisol B 23-acetate results in increased expression of CCNB1 protein] (PMID 25278094)
- pregna-4,17-diene-3,16-dione inhibits the reaction [yangonin promotes the reaction [1-Naphthylisothiocyanate results in increased expression of CCNB1 mRNA]] (PMID 29660435)
- pregna-4,17-diene-3,16-dione inhibits the reaction [yangonin promotes the reaction [1-Naphthylisothiocyanate results in increased expression of CCNB1 protein]] (PMID 29660435)
- pregna-4,17-diene-3,16-dione inhibits the reaction [1-Naphthylisothiocyanate results in increased expression of CCND1 mRNA] (PMID 29660435)
- pregna-4,17-diene-3,16-dione inhibits the reaction [alisol B 23-acetate results in increased expression of CCND1 protein] (PMID 25278094)
- pregna-4,17-diene-3,16-dione inhibits the reaction [yangonin promotes the reaction [1-Naphthylisothiocyanate results in increased expression of CCND1 mRNA]] (PMID 29660435)
- pregna-4,17-diene-3,16-dione inhibits the reaction [yangonin promotes the reaction [1-Naphthylisothiocyanate results in increased expression of CCND1 protein]] (PMID 29660435)
- pregna-4,17-diene-3,16-dione inhibits the reaction [alisol B 23-acetate inhibits the reaction [Carbon Tetrachloride results in increased expression of COL1A1 protein]] (PMID 37573684)
- pregna-4,17-diene-3,16-dione inhibits the reaction [alisol B 23-acetate inhibits the reaction [Carbon Tetrachloride results in increased expression of and results in increased secretion of COL3A1 protein]] (PMID 37573684)
- pregna-4,17-diene-3,16-dione inhibits the reaction [alisol A 24-acetate inhibits the reaction [[Methionine deficiency co-treated with Choline deficiency] results in decreased expression of CPT1A mRNA]] (PMID 27773935)
- pregna-4,17-diene-3,16-dione inhibits the reaction [1-Naphthylisothiocyanate results in decreased expression of CYP7A1 mRNA] (PMID 29660435)
- pregna-4,17-diene-3,16-dione inhibits the reaction [alisol B 23-acetate promotes the reaction [1-Naphthylisothiocyanate results in decreased expression of CYP7A1 protein]] (PMID 25655198)
- pregna-4,17-diene-3,16-dione inhibits the reaction [alisol B 23-acetate promotes the reaction [Ethinyl Estradiol results in decreased expression of CYP7A1 mRNA]] (PMID 26040663)
- pregna-4,17-diene-3,16-dione inhibits the reaction [Ethinyl Estradiol results in decreased expression of CYP7A1 mRNA] (PMID 26040663)
- pregna-4,17-diene-3,16-dione inhibits the reaction [yangonin promotes the reaction [1-Naphthylisothiocyanate results in decreased expression of CYP7A1 mRNA]] (PMID 29660435)
- pregna-4,17-diene-3,16-dione inhibits the reaction [alisol B 23-acetate promotes the reaction [1-Naphthylisothiocyanate results in decreased expression of CYP8B1 protein]] (PMID 25655198)
- pregna-4,17-diene-3,16-dione inhibits the reaction [alisol B 23-acetate promotes the reaction [Ethinyl Estradiol results in decreased expression of CYP8B1 mRNA]] (PMID 26040663)
- pregna-4,17-diene-3,16-dione inhibits the reaction [Ethinyl Estradiol results in decreased expression of CYP8B1 mRNA] (PMID 26040663)
- Calcitriol promotes the reaction [pregna-4,17-diene-3,16-dione results in decreased expression of FABP4 protein] (PMID 17959142)
- pregna-4,17-diene-3,16-dione promotes the reaction [Calcitriol results in decreased expression of FABP4 protein] (PMID 17959142)
- pregna-4,17-diene-3,16-dione inhibits the reaction [alisol A 24-acetate inhibits the reaction [[Methionine deficiency co-treated with Choline deficiency] results in increased expression of FASN protein]] (PMID 27773935)
- pregna-4,17-diene-3,16-dione inhibits the reaction [1-Naphthylisothiocyanate results in increased expression of FOXM1 mRNA] (PMID 29660435)
- pregna-4,17-diene-3,16-dione inhibits the reaction [alisol B 23-acetate results in increased expression of FOXM1 protein] (PMID 25278094)
- pregna-4,17-diene-3,16-dione inhibits the reaction [yangonin promotes the reaction [1-Naphthylisothiocyanate results in increased expression of FOXM1 mRNA]] (PMID 29660435)
- pregna-4,17-diene-3,16-dione inhibits the reaction [yangonin promotes the reaction [1-Naphthylisothiocyanate results in increased expression of FOXM1 protein]] (PMID 29660435)
- pregna-4,17-diene-3,16-dione inhibits the reaction [alisol B 23-acetate inhibits the reaction [Carbon Tetrachloride results in increased activity of GOT1 protein]] (PMID 37573684)
- pregna-4,17-diene-3,16-dione inhibits the reaction [alisol B 23-acetate inhibits the reaction [Carbon Tetrachloride results in increased activity of GPT protein]] (PMID 37573684)
- pregna-4,17-diene-3,16-dione inhibits the reaction [gamma-sitosterol inhibits the reaction [1-Naphthylisothiocyanate results in increased expression of GPT protein]] (PMID 39947414)
- pregna-4,17-diene-3,16-dione inhibits the reaction [alisol B 23-acetate inhibits the reaction [Carbon Tetrachloride results in increased expression of IL1B protein]] (PMID 37573684)
- pregna-4,17-diene-3,16-dione inhibits the reaction [yangonin inhibits the reaction [1-Naphthylisothiocyanate results in increased expression of IL1B mRNA]] (PMID 29660435)
- pregna-4,17-diene-3,16-dione promotes the reaction [1-Naphthylisothiocyanate results in increased expression of IL1B mRNA] (PMID 29660435)
- pregna-4,17-diene-3,16-dione inhibits the reaction [alisol B 23-acetate inhibits the reaction [Carbon Tetrachloride results in increased expression of IL6 protein]] (PMID 37573684)
- pregna-4,17-diene-3,16-dione inhibits the reaction [alisol A 24-acetate inhibits the reaction [[Methionine deficiency co-treated with Choline deficiency] results in decreased expression of LPL mRNA]] (PMID 27773935)
- NR1H4 protein promotes the reaction [pregna-4,17-diene-3,16-dione results in increased expression of LRP2 protein] (PMID 15375181)
- pregna-4,17-diene-3,16-dione inhibits the reaction [NR1I3 protein binds to NCOA1 protein] (PMID 15833898)
- pregna-4,17-diene-3,16-dione promotes the reaction [NR1I2 protein binds to NCOA1 protein] (PMID 15833898)
- NFE2L2 protein affects the susceptibility to pregna-4,17-diene-3,16-dione (PMID 22851183)
- pregna-4,17-diene-3,16-dione inhibits the reaction [alisol B 23-acetate inhibits the reaction [Carbon Tetrachloride results in decreased expression of NFE2L2 mRNA]] (PMID 37573684)
- pregna-4,17-diene-3,16-dione inhibits the reaction [alisol B 23-acetate promotes the reaction [1-Naphthylisothiocyanate results in increased expression of NR0B2 mRNA]] (PMID 25655198)
- pregna-4,17-diene-3,16-dione inhibits the reaction [alisol B 23-acetate promotes the reaction [Ethinyl Estradiol results in increased expression of NR0B2 mRNA]] (PMID 26040663)
- pregna-4,17-diene-3,16-dione inhibits the reaction [alisol B 23-acetate results in increased expression of NR0B2 mRNA] (PMID 25278094)
- pregna-4,17-diene-3,16-dione inhibits the reaction [Ethinyl Estradiol results in increased expression of NR0B2 mRNA] (PMID 26040663)
- pregna-4,17-diene-3,16-dione promotes the reaction [Palmitic Acid results in decreased expression of NR1H2 mRNA] (PMID 31421115)
- pregna-4,17-diene-3,16-dione binds to and results in decreased activity of NR1H4 protein (PMID 15375181)
- pregna-4,17-diene-3,16-dione inhibits the reaction [[gamma-sitosterol co-treated with 1-Naphthylisothiocyanate] results in increased expression of NR1H4 mRNA] (PMID 39947414)
- pregna-4,17-diene-3,16-dione promotes the reaction [Palmitic Acid results in decreased expression of NR1H4 mRNA] (PMID 31421115)
- pregna-4,17-diene-3,16-dione binds to and results in decreased activity of NR1I3 protein (PMID 15833898)
- pregna-4,17-diene-3,16-dione inhibits the reaction [alisol A 24-acetate inhibits the reaction [[Methionine deficiency co-treated with Choline deficiency] results in decreased expression of PPARA mRNA]] (PMID 27773935)
- pregna-4,17-diene-3,16-dione inhibits the reaction [yangonin inhibits the reaction [1-Naphthylisothiocyanate results in increased expression of RELA mRNA]] (PMID 29660435)
- pregna-4,17-diene-3,16-dione promotes the reaction [1-Naphthylisothiocyanate results in increased expression of RELA mRNA] (PMID 29660435)
- pregna-4,17-diene-3,16-dione inhibits the reaction [alisol A 24-acetate inhibits the reaction [[Methionine deficiency co-treated with Choline deficiency] results in increased expression of SCD1 protein]] (PMID 27773935)
- pregna-4,17-diene-3,16-dione inhibits the reaction [Palmitic Acid results in increased expression of SCD1 mRNA] (PMID 31421115)
- pregna-4,17-diene-3,16-dione inhibits the reaction [[1-Naphthylisothiocyanate co-treated with gamma-sitosterol] results in decreased expression of SLC10A1 mRNA] (PMID 39947414)
- pregna-4,17-diene-3,16-dione inhibits the reaction [1-Naphthylisothiocyanate results in decreased expression of SLC10A1 mRNA] (PMID 29660435)
- pregna-4,17-diene-3,16-dione inhibits the reaction [alisol B 23-acetate promotes the reaction [1-Naphthylisothiocyanate results in decreased expression of SLC10A1 mRNA]] (PMID 25655198)
- pregna-4,17-diene-3,16-dione inhibits the reaction [alisol B 23-acetate promotes the reaction [Ethinyl Estradiol results in decreased expression of SLC10A1 mRNA]] (PMID 26040663)
- pregna-4,17-diene-3,16-dione inhibits the reaction [Ethinyl Estradiol results in decreased expression of SLC10A1 mRNA] (PMID 26040663)
- pregna-4,17-diene-3,16-dione inhibits the reaction [yangonin promotes the reaction [1-Naphthylisothiocyanate results in decreased expression of SLC10A1 mRNA]] (PMID 29660435)
- pregna-4,17-diene-3,16-dione inhibits the reaction [alisol A 24-acetate inhibits the reaction [[Methionine deficiency co-treated with Choline deficiency] results in increased expression of SREBF1 protein]] (PMID 27773935)
- pregna-4,17-diene-3,16-dione inhibits the reaction [yangonin inhibits the reaction [1-Naphthylisothiocyanate results in increased expression of TNF mRNA]] (PMID 29660435)
- pregna-4,17-diene-3,16-dione promotes the reaction [1-Naphthylisothiocyanate results in increased expression of TNF mRNA] (PMID 29660435)
- pregna-4,17-diene-3,16-dione promotes the reaction [Calcitriol results in increased expression of VDR protein] (PMID 17959142)

Effects on cell and tissue processes:
- pregna-4,17-diene-3,16-dione inhibits the reaction [alisol B 23-acetate inhibits the reaction [Carbon Tetrachloride results in decreased antioxidant activity]], in Liver (PMID 37573684)
- pregna-4,17-diene-3,16-dione promotes the reaction [Calcitriol results in increased apoptotic process], in 3T3-L1 Cells (PMID 17959142)
- pregna-4,17-diene-3,16-dione inhibits the reaction [alisol B 23-acetate inhibits the reaction [[Carbon Tetrachloride results in increased hydroxyproline transport] which results in increased abundance of Hydroxyproline]], in Liver (PMID 37573684)
- pregna-4,17-diene-3,16-dione inhibits the reaction [alisol B 23-acetate results in decreased leukocyte migration involved in inflammatory response], in Liver (PMID 26040663)
- Calcitriol promotes the reaction [pregna-4,17-diene-3,16-dione results in decreased lipid biosynthetic process], in 3T3-L1 Cells (PMID 17959142)
- pregna-4,17-diene-3,16-dione promotes the reaction [Calcitriol results in decreased lipid biosynthetic process], in 3T3-L1 Cells (PMID 17959142)
- pregna-4,17-diene-3,16-dione results in decreased lipid biosynthetic process, in 3T3-L1 Cells (PMID 17959142)
- pregna-4,17-diene-3,16-dione inhibits the reaction [gamma-sitosterol inhibits the reaction [1-Naphthylisothiocyanate results in increased necrotic cell death]], in Hepatocytes (PMID 39947414)
- pregna-4,17-diene-3,16-dione inhibits the reaction [alisol B 23-acetate inhibits the reaction [Carbon Tetrachloride results in increased positive regulation of collagen biosynthetic process]], in Liver (PMID 37573684)
- pregna-4,17-diene-3,16-dione inhibits the reaction [alisol B 23-acetate inhibits the reaction [Carbon Tetrachloride results in increased positive regulation of reactive oxygen species biosynthetic process]], in Liver (PMID 37573684)
- Ivermectin affects the reaction [pregna-4,17-diene-3,16-dione affects triglyceride biosynthetic process], in 3T3-L1 Cells (PMID 31199990)
- pregna-4,17-diene-3,16-dione affects the reaction [Ivermectin affects triglyceride biosynthetic process], in 3T3-L1 Cells (PMID 31199990)
- pregna-4,17-diene-3,16-dione affects triglyceride biosynthetic process, in 3T3-L1 Cells (PMID 31199990)
